Regulon: cpxR regulon
Organism: Escherichia coli K-12 MG1655
Source: CoryneRegNet 7
Regulator gene: b3912, DNA-binding transcriptional dual regulator CpxR

Activated targets (39):
Operon starting at b3912
  - cpxR (b3912), DNA-binding transcriptional dual regulator CpxR: site TTTACGTTGTTTTAC and GCAAACATGCGTCAG, experimental (RegulonDB)
  - cpxA (b3911), sensor histidine kinase CpxA: experimental (RegulonDB)
Operon starting at b2666
  - yqaE (b2666), Pmp3 family protein YqaE: site TTTACTCTCATTTAC, experimental (RegulonDB)
  - kbp (b2665), K(+) binding protein: experimental (RegulonDB)
- rpoH (b3461), RNA polymerase sigma factor RpoH: experimental (RegulonDB)
- ldtD (b0925), L,D-transpeptidase LdtD: site GCAACTCCCTGAAAC, experimental (RegulonDB)
- yebE (b1846), DUF533 domain-containing inner membrane protein YebE: site GTATATCGAGACAAA, experimental (RegulonDB)
Operon starting at b1530
  - marA (b1531), DNA-binding transcriptional dual regulator MarA: experimental (RegulonDB)
  - marR (b1530), DNA-binding transcriptional repressor MarR: site TTGACTTATACTTGC, experimental (RegulonDB)
  - marB (b1532), multiple antibiotic resistance protein MarB: experimental (RegulonDB)
- ldtC (b1113), L,D-transpeptidase LdtC: site GCAAAGAATTTGTAAA, experimental (RegulonDB)
- ftnB (b1902), putative ferritin-like protein: site GTAAAAATATATAAA, experimental (RegulonDB)
- dgcZ (b1535), diguanylate cyclase DgcZ: site GTCAATATTTTCATAGA, experimental (RegulonDB)
Operon starting at b0377
  - yaiW (b0378), surface-exposed outer membrane lipoprotein: experimental (RegulonDB)
  - sbmA (b0377), peptide antibiotic/peptide nucleic acid transporter: experimental (RegulonDB)
Operon starting at b2074
  - baeR (b2079), DNA-binding transcriptional activator BaeR: experimental (RegulonDB)
  - mdtB (b2075), multidrug efflux pump RND permease subunit MdtB: experimental (RegulonDB)
  - mdtD (b2077), putative multidrug efflux pump MdtD: experimental (RegulonDB)
  - baeS (b2078), sensor histidine kinase BaeS: experimental (RegulonDB)
  - mdtC (b2076), multidrug efflux pump RND permease subunit MdtC: experimental (RegulonDB)
  - mdtA (b2074), multidrug efflux pump membrane fusion protein MdtA: site CTAACGCGTAGATAAA and CATTCAGACGATTC, experimental (RegulonDB)
- ppiD (b0441), periplasmic folding chaperone: site GTAAAGAGATCACCA and GTAAAGCACTGAAAG and GTAAACTAAGCGTTGT, experimental (RegulonDB)
Operon starting at b3095
  - mzrA (b3096), modulator protein MzrA: experimental (RegulonDB)
  - yqjA (b3095), DedA family protein YqjA: site GTCAGCCTGTGTAAA, experimental (RegulonDB)
- ppiA (b3363), peptidyl-prolyl cis-trans isomerase A: site TTTACCTAATTTTAC, experimental (RegulonDB)
Operon starting at b3859
  - dsbA (b3860), thiol:disulfide oxidoreductase DsbA: experimental (RegulonDB)
  - srkA (b3859), stress response kinase A: site GTAAAAGCTTGTAAG, experimental (RegulonDB)
- bacA (b3057), undecaprenyl pyrophosphate phosphatase: site TTTTCGCCGCTTTAC, experimental (RegulonDB)
Operon starting at b0461
  - tomB (b0461), Hha toxicity modulator TomB: site ATTACGAAAAATTAC, experimental (RegulonDB)
  - hha (b0460), hemolysin expression-modulating protein Hha: experimental (RegulonDB)
- degP (b0161), periplasmic serine endoprotease DegP: site GTAAATTACCGTCAG and GTAAAGACGAACAATAAA and ACAATAAATTTTTAC, experimental (RegulonDB)
- aroG (b0754), 3-deoxy-7-phosphoheptulonate synthase, Phe-sensitive: site GTAAAACCCCGTTTA, experimental (RegulonDB)
- yccA (b0970), modulator of FtsH protease: site TTTACCCATCTTTAC, experimental (RegulonDB)
- yidQ (b3688), DUF1375 domain-containing putative lipoprotein YidQ: site GTAATGGTTTTCGTCTA and GTTAAACAAACGGTCAA and GTAAAGCGGGGATAAA, experimental (RegulonDB)
- slt (b4392), soluble lytic murein transglycosylase: site GTAACGTGGCGTAAA, experimental (RegulonDB)
Operon starting at b2894
  - dsbC (b2893), protein disulfide isomerase DsbC: site TAAACCGCCTCTTCA and TTTGTTGCCTTTAC, experimental (RegulonDB)
- spy (b1743), ATP-independent periplasmic chaperone: site GTAAAACAATGAAAG, experimental (RegulonDB)
- acrD (b2470), multidrug efflux pump RND permease AcrD: site GAAAGTCAGTTAATGTAA and CAAAGAATACTTG and AAAAGGGCATGATAATT, experimental (RegulonDB)
- ompC (b2215), outer membrane porin C: site AAATGTAAATG and GAATGGCGAAATAAG and TTTACCCTTCTTTAC, experimental (RegulonDB)

Repressed targets (22):
Operon starting at b1890
  - cheW (b1887), chemotaxis protein CheW: experimental (RegulonDB)
  - motB (b1889), motility protein B: experimental (RegulonDB)
  - motA (b1890), motility protein A: site TTTACGTCTTTTTAC, experimental (RegulonDB)
  - cheA (b1888), chemotaxis protein CheA: experimental (RegulonDB)
Operon starting at b1041
  - csgA (b1042), curlin: experimental (RegulonDB)
  - csgB (b1041), curlin, minor subunit: site TGTAACTAAATGTAA and TGGACAATTTTTTAC and GTAACGCAGCGTTAA, experimental (RegulonDB)
  - csgC (b1043), curlin chaperone: experimental (RegulonDB)
Operon starting at b4725
  - rseB (b2571), anti-sigma factor stabilizing protein RseB: experimental (RegulonDB)
  - rseA (b2572), anti-sigma-E factor RseA: experimental (RegulonDB)
  - rseD (b4725), rpoE leader peptide: site GTAAAGTTCCGTAAC, experimental (RegulonDB)
  - rseC (b2570), regulatory protein RseC: experimental (RegulonDB)
  - rpoE (b2573), RNA polymerase sigma factor RpoE: experimental (RegulonDB)
Operon starting at b1040
  - csgG (b1037), curli secretion channel: experimental (RegulonDB)
  - csgD (b1040), DNA-binding transcriptional dual regulator CsgD: site ATTACATCTGATTTC and ATTACAAATCTTAA and GTTAAACATGTAACT and ACATGTAACTAAATG and GTAACTAAATGTAAC and ATTAAAATGTTAAC and TTTATTAAGTTTAG and TTAAGTTTAGAAATG and GAAATGATAGAAAA and CATTTGGTTTTTATTG and ATTGCACAATTTTAA and AAATGGTGATAACTT and TTACTAATAATGC and TAATGCATATAAAAA, experimental (RegulonDB)
  - csgE (b1039), curli assembly component CsgE: experimental (RegulonDB)
  - csgF (b1038), curli assembly component CsgF: experimental (RegulonDB)
- tsr (b4355), methyl-accepting chemotaxis protein Tsr: site GTAAAGTAAGGTAAA, experimental (RegulonDB)
- ompF (b0929), outer membrane porin F: site ATTTGGTTTCAAAAAG and GTAACCAAAAGTAAA and GTAATATTCCGTAAC and TTAACAAACAGATAAC, experimental (RegulonDB)
Operon starting at b4160
  - psd (b4160), phosphatidylserine decarboxylase proenzyme: site TTTACGCGTTTTTAC, experimental (RegulonDB)
  - mscM (b4159), miniconductance mechanosensitive channel MscM: experimental (RegulonDB)
- ung (b2580), uracil-DNA glycosylase: site TTTACATTTTTTTGC, experimental (RegulonDB)
- bamE (b2617), outer membrane protein assembly factor BamE: site GCAAAACGCCGTAAG, experimental (RegulonDB)
